Pathway: beta-carotene biosynthesis
Organism: Colletotrichum graminicola (strain M1.001 / M2 / FGSC 10212) (Maize anthracnose fungus) (Glomerella graminicola)

Class: Carotenoid biosynthesis

Member: Bifunctional lycopene cyclase/phytoene synthase, gene GLRG_02475, UniProt E3Q717, EC 5.5.1.19, 2.5.1.32
  all-trans-lycopene = gamma-carotene [RHEA:32219]
  gamma-carotene = all-trans-beta-carotene [RHEA:32239]
  2 (2E,6E,10E)-geranylgeranyl diphosphate => 15-cis-phytoene + 2 diphosphate [RHEA:34475]
  2 (2E,6E,10E)-geranylgeranyl diphosphate => (1R,2R,3R)-prephytoene diphosphate + diphosphate [RHEA:22296]
  (1R,2R,3R)-prephytoene diphosphate => 15-cis-phytoene + diphosphate [RHEA:34479]
  Location: Membrane; Multi-pass membrane protein
  Evidence for the pathway: by similarity
